A KEGG ortholog group

## Functional classification
* KEGG Orthology (KO) > Brite Hierarchies > Protein families: signaling and cellular processes > Proteoglycans
* Proteoglycans > Cell surface proteoglycans > Others

This ortholog is chondroitin sulfate proteoglycan 5.
KEGG ortholog K08116
Symbol: CSPG5

## Genes in model organisms
* Homo sapiens (human): CSPG5
* Mus musculus (house mouse): Cspg5
* Rattus norvegicus (rat): Cspg5
* Danio rerio (zebrafish): cspg5a

## References
* Schumacher S et al. Chicken acidic leucine-rich EGF-like domain containing brain protein (CALEB), a neural member of the EGF family of differentiation factors, is implicated in neurite formation. J Cell Biol 136:895-906 (1997) PMID:9049254
